CD40

Organism: Homo sapiens
Source: NetPath / Institute of Bioinformatics

Steps (the source gives no order):

Step 1. Binding
Participants: RHOD, HRAS
Evidence (PubMed): 15187129

Step 2. Binding
Participants: TRAF2, TRAF1
Evidence (PubMed): 14557256

Step 3. Binding
Participants: CD40, CBL
Evidence (PubMed): 11406619, 12637493

Step 4. Binding
Participants: TRAF2:TRAF3 [Cytoplasmic membrane], CD40
Where:
  TRAF2:TRAF3 = complex of TRAF2, TRAF3
Evidence (PubMed): 9221764

Step 5. Binding
Participants: TP53, CD40LG
Evidence (PubMed): 12011072

Step 6. Transport
Moves between compartments (not named in the source): STAT3
Evidence (PubMed): 9133417

Step 7. Binding
Participants: TRAF2:TRAF1, CD40
Where:
  TRAF2:TRAF1 = complex of TRAF2, TRAF1
Evidence (PubMed): 14557256

Step 8. Binding
Participants: CD40, TRAF6
Evidence (PubMed): 8910514, 11739273, 9990007, 12220533, 9990039, 9718306

Step 9. Binding
Participants: TRAF3IP2, TRAF3
Evidence (PubMed): 15485634

Step 10. Binding
Participants: TRAF2, TRAF6
Evidence (PubMed): 16260598

Step 11. Transport
Moves between compartments (not named in the source): CD40
Evidence (PubMed): 11997318, 17626904, 11754002

Step 12. Transport
Moves between compartments (not named in the source): BIRC3
Evidence (PubMed): 14557256

Step 13. Transport
Inputs: NFKB1:RELA [cytoplasm]
Outputs: NFKB1:RELA [Nucleus]
Where:
  NFKB1:RELA = complex of NFKB1, RELA
Evidence (PubMed): 9366415, 11034392

Step 14. Transport
Moves between compartments (not named in the source): TRAF2
Evidence (PubMed): 10748139

Step 15. Transport
Moves between compartments (not named in the source): RELA
Evidence (PubMed): 16556267, 12237284

Step 16. Binding
Participants: RAF1, HRAS
Evidence (PubMed): 15187129

Step 17. Binding
Participants: TRAF3IP2, TRAF2
Evidence (PubMed): 15485634

Step 18. Binding
Participants: MAP3K8, CD40
Evidence (PubMed): 15670770, 11739273

Step 19. Transport
Inputs: RELB:NFKB2 [cytoplasm]
Outputs: RELB:NFKB2 [Nucleus]
Where:
  RELB:NFKB2 = complex of RELB, NFKB2
Evidence (PubMed): 12374738, 9366415

Step 20. Binding
Participants: CAV1, TRAF6
Evidence (PubMed): 14665433

Step 21. Binding
Participants: CD40, JAK3
Evidence (PubMed): 9133417, 10395671

Step 22. Binding
Participants: CD40, PIK3R1:PIK3R2 [cytoplasm]
Where:
  PIK3R1:PIK3R2 = complex of PIK3R1, PIK3R2
Evidence (PubMed): 11406619, 12637493

Step 23. Binding
Participants: TRAF3IP2, TRAF5
Evidence (PubMed): 12089335

Step 24. Binding
Participants: CD40, TTRAP
Evidence (PubMed): 10764746

Step 25. Binding
Participants: CD40, TRAF5
Evidence (PubMed): 11739273, 9990007, 12220533, 9990039, 8790348

Step 26. Binding
Participants: CD40, TRAF3
Evidence (PubMed): 9990007, 7533327, 7527023, 12220533, 9990039, 10880443, 9718306

Step 27. Transport
Inputs: NFKB1:REL [cytoplasm]
Outputs: REL:NFKB1 [Nucleus]
Where:
  NFKB1:REL = complex of NFKB1, REL
  REL:NFKB1 = complex of REL, NFKB1
Evidence (PubMed): 9366415, 11034392

Step 28. Binding
Participants: CD40, TRAF3IP2
Evidence (PubMed): 12089335, 15485634

Step 29. Binding
Participants: TRAF2, MAP3K8
Evidence (PubMed): 15670770

Step 30. Binding
Participants: CD40LG, CD40
Compartment: Plasma Membrane
Where:
  CD40LG (as a complex) = complex of CD40LG
  CD40 (as a complex) = complex of CD40
Evidence (PubMed): 11739273, 12127879, 15032580, 9159203, 7516405, 7543281, 1374165

Step 31. Binding
Participants: CD40, TRAF2
Evidence (PubMed): 10411888, 9990007, 14568940, 15485859, 12220533, 9990039, 10880443, 9718306

Step 32. Transport
Moves between compartments (not named in the source): BIRC2
Evidence (PubMed): 14557256

Step 33. Binding
Participants: MAP3K8, TRAF6
Evidence (PubMed): 15670770

Step 34. Binding
Participants: TRAF3IP2, TRAF1
Evidence (PubMed): 12089335

Step 35. Binding
Participants: TRAF6, TTRAP
Evidence (PubMed): 10764746

Step 36. Transport
Moves between compartments (not named in the source): RELB
Evidence (PubMed): 8943389, 16556267

Step 37. Transport
Moves between compartments (not named in the source): NFKB2
Evidence (PubMed): 16556267, 12374738

Step 38. Ubiquitination
Inputs: TRAF2
Outputs: TRAF2 {ubiquitinated lysine} [cytoplasm]

Step 39. Phosphorylation
Inputs: LYN
Outputs: LYN {phosphorylated residue}

Step 40. Phosphorylation
Inputs: FGR
Outputs: FGR {phosphorylated residue} [cytoplasm]

Step 41. Phosphorylation
Inputs: PIK3R1
Outputs: PIK3R1 {phosphorylated residue}

Step 42. Phosphorylation
Inputs: IKBKB
Outputs: IKBKB {phosphorylated residue} [cytoplasm]

Step 43. Phosphorylation
Inputs: MAP2K1
Outputs: MAP2K1 {phosphorylated residue}

Step 44. Phosphorylation
Inputs: STAT3
Outputs: STAT3 {phosphorylated residue}

Step 45. Phosphorylation
Inputs: MAPK14
Outputs: MAPK14 {phosphorylated residue} [cytoplasm]

Step 46. Phosphorylation
Inputs: LCK
Outputs: LCK {phosphorylated residue} [cytoplasm]

Step 47. Phosphorylation
Inputs: AKT1
Outputs: AKT1 {phosphorylated residue} [cytoplasm]

Step 48. Phosphorylation
Inputs: SYK
Outputs: SYK {phosphorylated residue} [cytoplasm]

Step 49. Phosphorylation
Inputs: FYN
Outputs: FYN {phosphorylated residue}

Step 50. Ubiquitination
Inputs: TRAF3
Outputs: TRAF3 {ubiquitinated lysine} [cytoplasm]
Catalyst: BIRC3
Evidence (PubMed): 18997792

Step 51. Cleavage reaction
Inputs: NFKB1A
Outputs: NFKB1A [cytoplasm]

Step 52. Phosphorylation
Inputs: MYC
Outputs: MYC {phosphorylated residue}

Step 53. Phosphorylation
Inputs: CHUK
Outputs: CHUK {phosphorylated residue} [cytoplasm]

Step 54. Phosphorylation
Inputs: MAPK9
Outputs: MAPK9 {phosphorylated residue} [cytoplasm]

Step 55. Phosphorylation
Inputs: JAK3
Outputs: JAK3 {phosphorylated residue}
Catalyst: JAK3
Evidence (PubMed): 9133417

Step 56. Ubiquitination
Inputs: BIRC3
Outputs: BIRC3 {ubiquitinated lysine} [cytoplasm]
Catalyst: TRAF2
Evidence (PubMed): 18997792

Step 57. Phosphorylation
Inputs: STAT6
Outputs: STAT6 {phosphorylated residue}

Step 58. Phosphorylation
Inputs: PLCG2
Outputs: PLCG2 {phosphorylated residue}

Step 59. Phosphorylation
Inputs: MAPK8
Outputs: MAPK8 {phosphorylated residue} [cytoplasm]

Step 60. Phosphorylation
Inputs: MAPK1
Outputs: MAPK1 {phosphorylated residue}

Step 61. Phosphorylation
Inputs: STAT1
Outputs: STAT1 {phosphorylated residue}

Step 62. Phosphorylation
Inputs: JUN
Outputs: JUN {phosphorylated residue} [cytoplasm]

Step 63. Phosphorylation
Inputs: NFKBIA
Outputs: NFKBIA {phosphorylated residue}

Step 64. Phosphorylation
Inputs: MAPK3
Outputs: MAPK3 {phosphorylated residue} [cytoplasm]

Participating genes (26): AKT1, BIRC3, CHUK, FGR, FYN, IKBKB, JAK3, JUN, LCK, LYN, MAP2K1, MAPK1, MAPK14, MAPK3, MAPK8, MAPK9, MYC, NFKBIA, PIK3R1, PLCG2, STAT1, STAT3, STAT6, SYK, TRAF2, TRAF3
Mus musculus genes: NFKB1A